A compound

Properties
- Formula: C17H12
- Exact mass: 216.0939
- Mol weight: 216.28

The compound described above: Benzo[b]fluorene
KEGG compound C14384
Also called: 2,3-Benzofluorene

Cross-references
- CAS: 243-17-4
- PubChem: 17395384
- ChEBI: 34566
- NIKKAJI: J8.504I
